Target: GPR75
Class: G protein-coupled receptor
Family: Class A Orphans with emerging pharmacology
Genes: human GPR75; mouse Gpr75; rat Gpr75

Ligands:
Endogenous: CCL5 [CCL5] (agonist, full agonist; pEC50 9.6; human; PMID 17001303)